5-Hydroxyisourate + H+ + H2O <=> (R)(-)-Allantoin + CO2
KEGG reaction R06063

## Equation
5-Hydroxyisourate + H+ + H2O <=> (R)(-)-Allantoin + CO2

## Compounds
H2O (C00001, H2O)
CO2 (C00011, CO2)
H+ (C00080, H)
(R)(-)-Allantoin (C02348, C4H6N4O3)
5-Hydroxyisourate (C11821, C5H4N4O4)

## Substrate-product pairs
(R)(-)-Allantoin / 5-Hydroxyisourate (RC01488)

## Comment
spontaneous
